MNXR165411: reaction in the MetaNetX namespace

Reaction: reduced [NADPH--hemoprotein reductase] + O2 + a 3',5'-unsubstituted flavanone = oxidized [NADPH--hemoprotein reductase] + a 3'-hydroxy,5'-unsubstituted flavanone + H2O
Not balanced or not checked.
Compounds:
- reduced [NADPH--hemoprotein reductase] (MNXM1090405; rheaG:11964)
- O2 (MNXM735438; chebi:15379), O2, charge 0, SMILES O=O
- a 3',5'-unsubstituted flavanone (MNXM742233; chebi:138897), C15H2O2*10, charge 0, SMILES [*]C1=CC([*])=C(C2([*])OC3=C(C(=O)C2([*])[*])C([*])=C([*])C([*])=C3[*])C([*])=C1
- oxidized [NADPH--hemoprotein reductase] (MNXM1090406; rheaG:11965)
- a 3'-hydroxy,5'-unsubstituted flavanone (MNXM742235; chebi:138951), C15H2O3*10, charge 0, SMILES [*]C1=CC([*])=C(C2([*])OC3=C(C(=O)C2([*])[*])C([*])=C([*])C([*])=C3[*])C([*])=C1O
- H2O (WATER; mnx:WATER), H2O, charge 0, SMILES [H]O[H]

The same reaction in each source database:
- Rhea 10592: a 3',5'-unsubstituted flavanone + reduced [NADPH--hemoprotein reductase] + O2 = a 3'-hydroxy,5'-unsubstituted flavanone + oxidized [NADPH--hemoprotein reductase] + H2O + H(+)
